a (3R)-3-hydroxyoctanoyl-[acp domain within a fatty acid synthase] (cpd48478) in ModelSEED biochemistry

formula C22H40N3O10PR2S, charge 0; SMILES *[NH2+][C@@H](COP(=O)([O-])OCC(C)(C)[C@@H](O)C(=O)NCCC(=O)NCCSC(=O)C[C@H](O)CCCCC)C(*)=O

MetaCyc 3-Hydroxy-octanoyl-TYPE-I-FAS-ACPs

Consumed in:
- NADP + a (3R)-3-hydroxyoctanoyl-[acp domain within a fatty acid synthase] <=> NADPH + H+ + a 3-oxooctanoyl-[acp domain within a fatty acid synthase] (rxn57905)
- a (3R)-3-hydroxyoctanoyl-[acp domain within a fatty acid synthase] <=> H2O + a (2E)-oct-2-enoyl-[acp domain within a fatty acid synthase] (rxn58179)